N(7)-methylguanine-tRNA biosynthesis in Pseudoalteromonas atlantica (strain T6c / ATCC BAA-1087)

Class: tRNA modification

Member: tRNA (guanine-N(7)-)-methyltransferase, gene trmB (Patl_0078), UniProt Q15ZS8, EC 2.1.1.33
  guanosine(46) in tRNA + S-adenosyl-L-methionine = N(7)-methylguanosine(46) in tRNA + S-adenosyl-L-homocysteine [RHEA:42708]
  Function: Catalyzes the formation of N(7)-methylguanine at position 46 (m7G46) in tRNA.
  Evidence for the pathway: by sequence model
